Pathway: coenzyme A biosynthesis
Organism: Prochlorococcus marinus (strain MIT 9312)

Class: Cofactor biosynthesis

Sub-pathway: CoA from (R)-pantothenate
Step 4 of 5: Phosphopantetheine adenylyltransferase, gene coaD (PMT9312_0916), UniProt Q31AW9, EC 2.7.7.3
  (R)-4'-phosphopantetheine + ATP + H(+) = 3'-dephospho-CoA + diphosphate [RHEA:19801]
  Cofactors: Mg(2+)
  Location: Cytoplasm
  Function: Reversibly transfers an adenylyl group from ATP to 4'-phosphopantetheine, yielding dephospho-CoA (dPCoA) and pyrophosphate.
  Evidence for the pathway: by sequence model
Step 5 of 5: Dephospho-CoA kinase, gene coaE (PMT9312_0050), UniProt Q31DD4, EC 2.7.1.24
  3'-dephospho-CoA + ATP = ADP + CoA + H(+) [RHEA:18245]
  Location: Cytoplasm
  Evidence for the pathway: by sequence model
